DEAD-box ATP-dependent RNA helicase 47, mitochondrial
KEGG ortholog K29242
Symbol: RH47
EC: 5.6.2.7

[Genes in model organisms]
Arabidopsis thaliana (thale cress): EMB1586
